Target: NWD2
Organism: Homo sapiens
Identifier: Q9ULI1
Protein name: NACHT and WD repeat domain-containing protein 2

Regulation collected from pathway and interaction resources:
1. AR (Androgen receptor) regulates transcription of NWD2 [HTRIdb; PMID 20610535]